Relations of Homo sapiens HAPLN3 in Comparative Toxicogenomics Database, through Pathway Commons
Gene-to-gene relations here were derived automatically, often by joining two papers through a shared chemical. They need not mean that one gene acts on the other.

HAPLN3 has its expression controlled by PPARA [PMID 19710929]; TGFB1 [PMID 30165855].
HAPLN3 is affected by (-)-epigallocatechin 3-gallate [PMID 22079256]; 1,1,1-Trichloro-2-(o-chlorophenyl)-2-(p-chlorophenyl)ethane [PMID 19371625]; 17beta-estradiol [PMID 30165855]; Dasatinib [PMID 20579391]; Licochalcone B [PMID 33647349]; N,N-diethyl-m-toluamide [PMID 27091632]; S-(1,2-dichlorovinyl)-L-cysteine [PMID 35811015]; aldehyde [PMID 25014914]; aristolochic acid A [PMID 33212167]; benzo[a]pyrene [PMID 27901495]; bisphenol A [PMID 29275510, 32028606, 34947998]; butanal [PMID 26079696]; cisplatin [PMID 22023808, 27392435]; diethylstilbestrol [PMID 19371625]; doxorubicin [PMID 29803840, 30031762]; fonofos [PMID 22847954]; lipopolysaccharide [PMID 35811015]; nickel atom [PMID 25583101]; parathion [PMID 22847954]; pentanal [PMID 26079696]; pirinixic acid [PMID 19710929]; potassium chromate [PMID 22079256]; propanal [PMID 26079696]; sodium arsenite [PMID 34032870]; sunitinib [PMID 31533062].
HAPLN3 is affected by terbufos [PMID 22847954]; valproic acid [PMID 29154799]; zearalenone [PMID 19371625]; zoledronic acid [PMID 24714768].